A compound

[Properties]
- Formula: C9H8O2
- Exact mass: 148.0524
- Mol weight: 148.16

[Reactions]
- this compound + CoA + NADP+ <=> p-Coumaroyl-CoA + NADPH + H+ (R01615, EC 1.2.1.44)
- this compound <=> Caffeic aldehyde (R06579, EC 1.14.13.-)
- this compound + NADPH + H+ <=> 4-Coumaryl alcohol + NADP+ (R07437, EC 1.1.1.195)

[Pathways]
- Phenylpropanoid biosynthesis (map00940)
- Biosynthesis of phenylpropanoids (map01061)
- Metabolic pathways (map01100)
- Biosynthesis of secondary metabolites (map01110)

[Modules]
- Monolignol biosynthesis, phenylalanine/tyrosine => monolignol (M00039)

[Classification]
- Phytochemical compounds > Phenylpropanoids > Monolignols > Paracoumaryl alcohol derivatives

The compound described above: 4-Hydroxycinnamyl aldehyde
KEGG compound C05608
Also called: p-Coumaraldehyde

[Cross-references]
- CAS: 2538-87-6
- PubChem: 7931
- ChEBI: 181650 28353
- KNApSAcK: C00031014 C00031422
- J-GLOBAL: J460.239K
